# Ubiquitin-like modifier-activating enzyme 1 with ATP (Ubiquitin-like modifier-activating enzyme 1, UBA1, UniProt P22314)

Organism: Homo sapiens
Cofactors: Adenosine triphosphate

## Reactions it takes part in
Ubiquitin-like modifier-activating enzyme 1 with ATP => Adenosine monophosphate

## Regulation
Ubiquitin-like modifier-activating enzyme 1 with ATP activates (+) [Ubiquitin-like modifier-activating enzyme 1 (E1):Ubiquitin Complex]
Ubiquitin-like modifier-activating enzyme 1 with ATP activates (+) Ubiquitin Complex

## Function
Activates ubiquitin by first adenylating its C-terminal glycine residue with ATP, and thereafter linking this residue to the side chain of a cysteine residue in E1, yielding an ubiquitin- E1 thioester and free AMP